# ZPBP2
Organism: Homo sapiens
Protein name: Zona pellucida-binding protein 2

Receptors in cell-cell communication lists:
1. CD80 (T-lymphocyte activation antigen CD80): listed by Cellinker (via LIANA), NicheNet v2